Glycan: GM3 analog
KEGG glycan G00894
Also called: GM3-KDN; (Gal)1 (Glc)1 (Kdn)1 (Cer)1

## Properties
* Mass: 574.5 (Cer)
* Composition: (Gal)1 (Glc)1 (Kdn)1 (Cer)1
